LexA - Oceanospirillales/Alteromonadales
Oceanospirillales/Alteromonadales, RegPrecise 3

Biological process: SOS response
Effector: DNA damage
Regulator family: LexA
Regulator type: Transcription factor
Regulation mode: repressor
Genomes: Marinobacter aqueolei (12 genes); Saccharophagus degradans 2-40 (11 genes); Oceanobacter sp. RED65 (10 genes); Oceanospirillum sp. MED92 (14 genes); Marinobacter sp. ELB17 (10 genes); Chromohalobacter salexigens DSM 3043 (6 genes); Reinekea sp. MED297 (12 genes); Hahella chejuensis KCTC 2396 (9 genes); Teredinibacter turnerae T7901 (10 genes); Alcanivorax borkumensis SK2 (9 genes); Marinomonas sp. MWYL1 (14 genes); Cellvibrio japonicus Ueda107 (6 genes)
Most common sites: TACTGTATATATAAACAGTA, CACTGTATGAAAAAACAGTA, TACTGTTCAAATATACAGGA, CACTGTATAAAAAAACAGGA, GGCTGTATAAACGTACAGAT, TACTGTATAAATATACACTA

Regulated gene orthologs, most conserved first:
- recA (Recombinase A): 12 of 12 genomes (Maqu_2082, Sde_1288, RED65_07869, MED92_08116, MELB17_08004, Csal_0623, MED297_13572, HCH_05232, TERTU_2823, ABO_1801, Mmwyl1_3732, CJA_2230)
- lexA (SOS-response repressor and protease LexA (EC 3.4.21.88)): 12 of 12 genomes (Maqu_2007, Sde_1787, RED65_00670, MED92_03977, MELB17_18189, Csal_2070, MED297_16754, HCH_02068, TERTU_1938, ABO_1009, Mmwyl1_2117, CJA_1697)
- recN (DNA repair protein RecN): 12 of 12 genomes (Maqu_3364, Sde_2735, RED65_13487, MED92_07346, MELB17_03505, Csal_3096, MED297_09676, HCH_01222, TERTU_3298, ABO_0310, Mmwyl1_3966, CJA_3351)
- dinB (DNA polymerase IV (EC 2.7.7.7)): 8 of 12 genomes (Maqu_2332, RED65_10319, MED92_14483, MELB17_18524, Csal_2071, MED297_03315, TERTU_0718, Mmwyl1_3784)
- sulA (Cell division inhibitor sulA): 7 of 12 genomes (Maqu_2006, Sde_1786, MED92_03972, MELB17_18184, MED297_16639, TERTU_1937, CJA_1696)
- imuA (Predicted RecA/RadA recombinase): 7 of 12 genomes (Maqu_0975, Sde_1030, RED65_01690, MELB17_15581, MED297_04849, HCH_02202, TERTU_2925)
- imuB (DNA polymerase-like protein PA0670): 7 of 12 genomes (Maqu_0974, Sde_1029, RED65_01685, MELB17_15586, MED297_04854, HCH_02201, TERTU_2926)
- dnaE2 (DNA polymerase III alpha subunit (EC 2.7.7.7)): 6 of 12 genomes (Maqu_0973, RED65_01680, MELB17_15591, MED297_04859, HCH_02200, TERTU_2929)
- yebG (SOS regulon DNA damage-inducible protein): 6 of 12 genomes (Maqu_2961, Sde_0674, MELB17_11410, HCH_05148, TERTU_0430, Mmwyl1_3691)
- uvrD (ATP-dependent DNA helicase II): 6 of 12 genomes (Maqu_3642, Sde_3764, MED92_05258, MELB17_02090, MED297_19917, HCH_00743)
- recX (Regulatory protein RecX): 6 of 12 genomes (Sde_1289, MED92_08121, Csal_0624, MED297_13577, ABO_1800, CJA_2228)
- PF04055 (DNA repair photolyase): 5 of 12 genomes (Csal_1500, HCH_05408, ABO_1594, Mmwyl1_0398, CJA_3708)
- umuD (DNA polymerase V, subunit UmuD): 4 of 12 genomes (Maqu_1208, MED92_07246, ABO_1583, Mmwyl1_1981)
- intIA (Integron integrase IntI4): 4 of 12 genomes (Maqu_0977, Sde_0425, MED297_04517, TERTU_1758)
- topB (DNA topoisomerase III (EC 5.99.1.2)): 3 of 12 genomes (Sde_1542, MED92_11029, Mmwyl1_3275)
- ruvA (Holliday junction DNA helicase RuvA): 3 of 12 genomes (RED65_05144, MED92_08747, Mmwyl1_2189)
- ruvB (Holliday junction DNA helicase RuvB): 3 of 12 genomes (RED65_05149, MED92_08752, Mmwyl1_2190)
- umuC (DNA polymerase V, subunit UmuC): 3 of 12 genomes (MED92_07251, ABO_1582, Mmwyl1_1982)
- uvrA (Excinuclease ABC subunit A): 3 of 12 genomes (MED297_12852, ABO_0427, Mmwyl1_4249)
- ruvC (Crossover junction endodeoxyribonuclease RuvC (EC 3.1.22.4)): 2 of 12 genomes (MED92_08737, Mmwyl1_2188)
- dnaQ (DNA polymerase III epsilon subunit (EC 2.7.7.7)): 1 of 12 genomes (RED65_02924)
- MED92_08742 (Predicted inner membrane protein): 1 of 12 genomes (MED92_08742)
- Sde_0008 (Conserved hypothetical protein): 1 of 12 genomes (ABO_0311)
